A drug

Properties
- Formula: C20H26N4O2
- Exact mass: 354.2056
- Mol weight: 354.446

Efficacy
- Antiseptic, Disinfectant

This drug is Hexamidine (INN/BAN).
KEGG drug D07206

Classification
- Anatomical Therapeutic Chemical (ATC) classification > D DERMATOLOGICALS > D08 ANTISEPTICS AND DISINFECTANTS > D08A ANTISEPTICS AND DISINFECTANTS > D08AC Biguanides and amidines > D08AC04 Hexamidine
- Anatomical Therapeutic Chemical (ATC) classification > R RESPIRATORY SYSTEM > R01 NASAL PREPARATIONS > R01A DECONGESTANTS AND OTHER NASAL PREPARATIONS FOR TOPICAL USE > R01AX Other nasal preparations > R01AX07 Hexamidine
- Anatomical Therapeutic Chemical (ATC) classification > R RESPIRATORY SYSTEM > R02 THROAT PREPARATIONS > R02A THROAT PREPARATIONS > R02AA Antiseptics > R02AA18 Hexamidine
- Anatomical Therapeutic Chemical (ATC) classification > S SENSORY ORGANS > S01 OPHTHALMOLOGICALS > S01A ANTIINFECTIVES > S01AX Other antiinfectives > S01AX08 Hexamidine
- Anatomical Therapeutic Chemical (ATC) classification > S SENSORY ORGANS > S03 OPHTHALMOLOGICAL AND OTOLOGICAL PREPARATIONS > S03A ANTIINFECTIVES > S03AA Antiinfectives > S03AA05 Hexamidine

Comment
- Amidines
- ATC code: D08AC04 R01AX07 R02AA18 S01AX08 S03AA05

Cross-references
- CAS: 3811-75-4
- PubChem: 51091544
- ChEBI: 87184
- PDB-CCD: DID[PDBj]
- LigandBox: D07206
- NIKKAJI: J238.611I
